Uncharacterized protein YbeQ (ybeQ, b0644, UniProt P77234)

Organism: Escherichia coli K-12 MG1655
General function: response to oxidative stress

Gene Ontology
Function: response to oxidative stress